Candidate Homo sapiens genes, from OCR of the figure and alias matching: VDAC3, MMP9, MMP2, EGR1, ATF5, MTOR, SP1, MIR520B, STAT3, P4HA2, EZH2, ZHX2, PDCD4, CTNNB1, FOXO1
Candidate Mus musculus genes, from OCR of the figure and alias matching: Vdac3, Mmp9, Mmp2, Egr1, Atf5, Mtor, Spl, Sp1, mn, Stat3, P4ha2, Ezh2, Zhx2, Pdcd4, Ctnnb1, Foxo1

Caption: Regulatory models of HBx and miRNAs involved in liver pathogenesis. The mechanisms involved in HBx and miRNAs are related to Notch signaling pathway, Wnt/β-catenin signaling pathway, MMP, collagen deposition, HPIP/AKT/ERK/FOXO4/ATF5/mTOR signaling pathway and HBXIP, which result in cell proliferation, anti-apoptosis, c-Jun activation, VM, EMT, liver fibrosis and eventually HCC.
Paper: The Functions of Hepatitis B Virus Encoding Proteins: Viral Persistence and Liver Pathogenesis. Fenglin Zhao, et al. Front Immunol. 2021;12:691766. PMC8387624, F4
Pathway figure: Functions of Hepatitis B Virus Encoding Proteins: Viral Persistence and Liver Pathogenesis
